SSL2 (SGD:S000001405)
GO-CAM causal activity model. Organism: Saccharomyces cerevisiae S288C.

Annotated activities:
- SSL2 has DNA helicase activity [PMID 8202161]
- SSL2 has DNA translocase activity [PMID 25775526]
- SSL2 acts in RNA polymerase II promoter clearance [PMID 10713451]
- SSL2 acts in transcription open complex formation at RNA polymerase II promoter [PMID 10409754]
- SSL2 acts in regulation of mitotic recombination [PMID 10713167]
- SSL2 acts in transcription initiation at RNA polymerase II promoter [PMID 25775526]
- SSL2 acts in poly(A)+ mRNA export from nucleus [PMID 17212653]
- SSL2 acts in obsolete DNA duplex unwinding [PMID 22751016]
- SSL2 acts in nucleotide-excision repair [PMID 8631896]
- SSL2 acts in transcription by RNA polymerase II [PMID 19818408]
Other statements:
- SSL2 (located in cytosol) [PMID 22932476]
- SSL2 (located in nucleus) [PMID 22932476]
- SSL2 (part of nucleotide-excision repair factor 3 complex) [PMID 8855246]
- SSL2 (part of transcription factor TFIIH core complex) [PMID 7961739]
- SSL2 (part of transcription factor TFIIH holo complex) [PMID 27381459]
- SSL2 (part of transcription preinitiation complex) [PMID 22751016]